An enzyme

Reaction:
malonyl-CoA + biochanin A 7-O-beta-D-glucoside = CoA + biochanin A 7-O-(6-O-malonyl-beta-D-glucoside)

Reactions in KEGG:
Malonyl-CoA + Apigenin 7-O-[beta-D-apiosyl-(1->2)-beta-D-glucoside] <=> CoA + Malonylapiin (R04618)
Apigenin 7-O-beta-D-glucoside + Malonyl-CoA <=> Apigenin 7-(6''-malonylglucoside) + CoA (R06821)
Glycitin + Malonyl-CoA <=> Malonylglycitin + CoA (R07719)
Daidzin + Malonyl-CoA <=> Malonyldaidzin + CoA (R07721)
Ononin + Malonyl-CoA <=> Formononetin 7-O-(6-O-malonyl-beta-D-glucoside) + CoA (R07731)
(-)-Medicocarpin + Malonyl-CoA <=> Medicarpin 3-O-glucoside-6'-malonate + CoA (R07741)
Trifolirhizin + Malonyl-CoA <=> (-)-Maackiain-3-O-glucosyl-6''-O-malonate + CoA (R07754)
Genistin + Malonyl-CoA <=> Malonylgenistin + CoA (R07757)
Biochanin A-beta-D-glucoside + Malonyl-CoA <=> Biochanin A 7-O-(6-O-malonyl-beta-D-glucoside) + CoA (R06796)

Substrates:
malonyl-CoA; biochanin A 7-O-beta-D-glucoside

Products:
CoA; biochanin A 7-O-(6-O-malonyl-beta-D-glucoside)

Pathways:
Isoflavonoid biosynthesis (map00943)
Flavone and flavonol biosynthesis (map00944)

This enzyme is isoflavone-7-O-beta-glucoside 6''-O-malonyltransferase.
EC 2.3.1.115
Class: Transferases > Acyltransferases > Transferring groups other than aminoacyl groups
Systematic name: malonyl-CoA:isoflavone-7-O-beta-D-glucoside 6''-O-malonyltransferase
Also called: flavone/flavonol 7-O-beta-D-glucoside malonyltransferase; flavone (flavonol) 7-O-glycoside malonyltransferase; malonyl-CoA:flavone/flavonol 7-O-glucoside malonyltransferase; MAT-7; malonyl-coenzyme A:isoflavone 7-O-glucoside-6''-malonyltransferase; malonyl-coenzyme A:flavone/flavonol-7-O-glycoside malonyltransferase

Comment:
The 6-position of the glucose residue of formononetin can also act as acceptor; some other 7-O-glucosides of isoflavones, flavones and flavonols can also act, but more slowly.

Orthologs:
isoflavone 7-O-glucoside-6''-O-malonyltransferase (IF7MAT, K13264)

History:
EC 2.3.1.115 created 1989

References:
Koester J et al. Malonyl-coenzyme A:isoflavone 7-O-glucoside-6"-O-malonyltransferase from roots of chick pea (Cicer arietinum L.). Arch Biochem Biophys 234:513-21 (1984) PMID:6497385
Matern U et al. Further characterization and regulation of malonyl-coenzyme A: flavonoid glucoside malonyltransferases from parsley cell suspension cultures. Arch Biochem Biophys 226:206-17 (1983) PMID:6639051
